HPA2 (SGD:S000006397)
Organism: Saccharomyces cerevisiae S288C
Type: Gene Ontology causal activity model

Annotated activities:
- HPA2 has N-acetyltransferase activity [PMID 23775086]
- HPA2 has aralkylamine N-acetyltransferase activity [PMID 40551389]
- HPA2 acts in protein acetylation [PMID 23775086]
Other statements:
- HPA2 (located in cytoplasm) [PMID 11914276]